SNAPC2: pathway-derived functional interactions
Reactome functional interaction network. Organism: Homo sapiens.

- SNAPC2 acts on [catalysis, same complex, shared input] ELL, ELL2, ELL3, ICE1, ICE2, INTS1, INTS10, INTS11, INTS12, INTS13, INTS14, INTS2, INTS3, INTS4, INTS5, INTS6, INTS7, INTS8, INTS9, NABP1, NABP2, ZC3H8.
- SNAPC2 is acted on by [activation] PCF11, SSU72, SUPT4H1, SUPT5H.
- SNAPC2 is functionally linked, without direction, to [same complex, shared input] BDP1, BRF2, CCNK, CCNT1, CCNT2, CDK7, CDK9, CRCP, GTF2A1, GTF2A2, GTF2B, GTF2E1, GTF2E2, GTF2F1, GTF2F2, NCBP1, NCBP2, PHAX, POLR1C, POLR1D, POLR2A, POLR2B, POLR2C, POLR2D, POLR2E, POLR2F, POLR2G, POLR2H, POLR2I, POLR2J, POLR2K, POLR2L, POLR3A, POLR3B, POLR3C, POLR3D, POLR3E, POLR3F, POLR3G, POLR3GL, POLR3H, POLR3K, POU2F1, POU2F2, RPAP2, RPRD1A, RPRD1B, RPRD2, SP1, SRRT, TAF11, TAF13, TAF5, TAF6, TAF8, TAF9, TBP, ZNF143.
- SNAPC2 is functionally linked, without direction, to [same complex] SNAPC1, SNAPC3, SNAPC4, SNAPC5.